Organism: Mus musculus
Source: CellChatDB v2

Ligand -> receptor pairs (+ joins subunits):
- Angptl1 -> Itga1+Itgb1 (secreted signaling; PMID 24478758)
- Angptl2 -> Itga5+Itgb1 (secreted signaling; PMID 24478758)
- Angptl2 -> Tlr4 (secreted signaling; PMID 24478758)
- Angptl2 -> Pirb (secreted signaling; PMID 24478758)
- Angptl1 -> Pirb (secreted signaling; PMID 24478758)
- Angptl7 -> Pirb (secreted signaling; PMID 24478758)
- Angptl4 -> Itga5+Itgb1 (secreted signaling; PMID 30049845)
- Angptl4 -> Itgav+Itgb3 (secreted signaling; PMID 30049845)
- Angptl4 -> Cdh5 (secreted signaling; PMID 30049845)
- Angptl4 -> Cdh11 (secreted signaling; PMID 30049845)
- Angptl4 -> Sdc1 (secreted signaling; PMID 29017031)
- Angptl4 -> Sdc2 (secreted signaling; PMID 29017031)
- Angptl4 -> Sdc3 (secreted signaling; PMID 29017031)
- Angptl4 -> Sdc4 (secreted signaling; PMID 29017031)
- Angptl3 -> Itgav+Itgb3 (secreted signaling; PMID 11877390)

Ligand-side genes: Angptl1 (Angiopoietin-related protein 1); Angptl2 (Angiopoietin-related protein 2); Angptl3 (Angiopoietin-related protein 3); Angptl4 (Angiopoietin-related protein 4); Angptl7 (Angiopoietin-related protein 7)
Receptor genes: Cdh11 (Cadherin-11); Cdh5 (Cadherin-5); Itga1 (Integrin alpha-1); Itga5 (Integrin alpha-5); Itgav (Integrin alpha-V); Itgb1 (Integrin beta-1); Itgb3 (Integrin beta-3); Pirb (Paired immunoglobulin-like receptor B); Sdc1 (Syndecan-1); Sdc2 (Syndecan-2); Sdc3 (Syndecan-3); Sdc4 (Syndecan-4); Tlr4 (Toll-like receptor 4)

Signalling family: ANGPTL signalling